Pathway figure: Current Opportunities for Targeting Dysregulated Neurodevelopmental Signaling Pathways in Glioblastoma
Paper: Current Opportunities for Targeting Dysregulated Neurodevelopmental Signaling Pathways in Glioblastoma. Danijela Drakulic, et al. Cells. 2022 Aug;11(16):2530. PMC9406959, F2
Possible Homo sapiens genes, matched automatically to the figure's text: SUFU, KIF7, SMO, GLI2, GLI3
Possible Mus musculus genes, matched automatically to the figure's text: Sufu, Kif7, Smo, Gli2, Gli1, Gli3

Caption: The canonical activation of HH pathway and its pharmaceutical inhibitors. The activation of pathway occurs when HH ligand binds to PTCH at the cell membrane. In response to this binding, PTCH no longer inhibits SMO and initiates the downstream signaling, causing rapid dissociation of the SuFu–GLI complex and thus allowing GLI to enter the nucleus and regulate transcription of target genes. Proven pharmacological inhibitors that target SHH signaling components (SMO receptor or GLI transcription factors) are presented in red. References are included in the main text.
